Organism: Escherichia coli (strain K12 / DH10B)

Sub-pathway: pyridoxal 5'-phosphate from pyridoxal
Step 1 of 1: Pyridoxine/pyridoxal/pyridoxamine kinase, gene pdxK (ECDH10B_2583), UniProt B1XA89, EC 2.7.1.35
  pyridoxal + ATP = pyridoxal 5'-phosphate + ADP + H(+) [RHEA:10224]
  pyridoxine + ATP = pyridoxine 5'-phosphate + ADP + H(+) [RHEA:25108]
  pyridoxamine + ATP = pyridoxamine 5'-phosphate + ADP + H(+) [RHEA:25104]
  Cofactors: Mg(2+)
  Function: B6-vitamer kinase involved in the salvage pathway of pyridoxal 5'-phosphate (PLP). Catalyzes the phosphorylation of pyridoxine (PN), pyridoxal (PL), and pyridoxamine (PM), forming their respective 5'-phosphorylated esters, i.e. PNP, PLP and PMP.
  Evidence for the pathway: by sequence model

Sub-pathway: pyridoxamine 5'-phosphate from pyridoxamine
Step 1 of 1: Pyridoxine/pyridoxal/pyridoxamine kinase, gene pdxK (ECDH10B_2583), UniProt B1XA89, EC 2.7.1.35
  pyridoxal + ATP = pyridoxal 5'-phosphate + ADP + H(+) [RHEA:10224]
  pyridoxine + ATP = pyridoxine 5'-phosphate + ADP + H(+) [RHEA:25108]
  pyridoxamine + ATP = pyridoxamine 5'-phosphate + ADP + H(+) [RHEA:25104]
  Cofactors: Mg(2+)
  Function: B6-vitamer kinase involved in the salvage pathway of pyridoxal 5'-phosphate (PLP). Catalyzes the phosphorylation of pyridoxine (PN), pyridoxal (PL), and pyridoxamine (PM), forming their respective 5'-phosphorylated esters, i.e. PNP, PLP and PMP.
  Evidence for the pathway: by sequence model

Sub-pathway: pyridoxal 5'-phosphate from pyridoxamine 5'-phosphate
Step 1 of 1: Pyridoxine/pyridoxamine 5'-phosphate oxidase, gene pdxH (ECDH10B_1772), UniProt B1XFV0, EC 1.4.3.5
  pyridoxamine 5'-phosphate + O2 + H2O = pyridoxal 5'-phosphate + H2O2 + NH4(+) [RHEA:15817]
  pyridoxine 5'-phosphate + O2 = pyridoxal 5'-phosphate + H2O2 [RHEA:15149]
  Cofactors: FMN
  Evidence for the pathway: by sequence model

Sub-pathway: pyridoxine 5'-phosphate from pyridoxine
Step 1 of 1: Pyridoxine/pyridoxal/pyridoxamine kinase, gene pdxK (ECDH10B_2583), UniProt B1XA89, EC 2.7.1.35
  pyridoxal + ATP = pyridoxal 5'-phosphate + ADP + H(+) [RHEA:10224]
  pyridoxine + ATP = pyridoxine 5'-phosphate + ADP + H(+) [RHEA:25108]
  pyridoxamine + ATP = pyridoxamine 5'-phosphate + ADP + H(+) [RHEA:25104]
  Cofactors: Mg(2+)
  Evidence for the pathway: by sequence model

Sub-pathway: pyridoxal 5'-phosphate from pyridoxine 5'-phosphate
Step 1 of 1: Pyridoxine/pyridoxamine 5'-phosphate oxidase, gene pdxH (ECDH10B_1772), UniProt B1XFV0, EC 1.4.3.5
  pyridoxamine 5'-phosphate + O2 + H2O = pyridoxal 5'-phosphate + H2O2 + NH4(+) [RHEA:15817]
  pyridoxine 5'-phosphate + O2 = pyridoxal 5'-phosphate + H2O2 [RHEA:15149]
  Cofactors: FMN
  Function: Catalyzes the oxidation of either pyridoxine 5'-phosphate (PNP) or pyridoxamine 5'-phosphate (PMP) into pyridoxal 5'-phosphate (PLP).
  Evidence for the pathway: by sequence model

Pathway: pyridoxal 5'-phosphate salvage (cofactor metabolism) in Escherichia coli (strain K12 / DH10B).
